Tolfenamic acid (JAN/INN)
KEGG drug D01183
Also called: Clotam (TN)

Properties:
- Formula: C14H12ClNO2
- Exact mass: 261.0557
- Mol weight: 261.70

Efficacy:
- Anti-inflammatory, COX inhibitor

Targets:
- PTGS1 (COX1)
- PTGS2 (COX2)

Pathways of the targets:
- Arachidonic acid metabolism (hsa00590)

Class:
- Anti-inflammatory
- DG01504  Nonsteroidal anti-inflammatory drug (NSAID)
- DG01911  Anti-inflammatory drug, fenamic acid derivatives

Classification:
- Anatomical Therapeutic Chemical (ATC) classification > M MUSCULO-SKELETAL SYSTEM > M01 ANTIINFLAMMATORY AND ANTIRHEUMATIC PRODUCTS > M01A ANTIINFLAMMATORY AND ANTIRHEUMATIC PRODUCTS, NON-STEROIDS > M01AG Fenamates > M01AG02 Tolfenamic acid
- Drug groups > Anti-inflammatory > DG01504  Nonsteroidal anti-inflammatory drug (NSAID) > DG01911  Anti-inflammatory drug, fenamic acid derivatives
- Target-based classification of drugs > Enzymes > Oxidoreductases (EC1) > Prostaglandin synthase > PTGS1 (COX1)
- Target-based classification of drugs > Enzymes > Oxidoreductases (EC1) > Prostaglandin synthase > PTGS2 (COX2)

Comment:
- Fenamic acid derivative
- ATC code: M01AG02

Cross-references:
- CAS: 13710-19-5
- PubChem: 7848246
- ChEBI: 32243
- PDB-CCD: TLF[PDBj]
- LigandBox: D01183
- J-GLOBAL: J3.125I
